Anticancer Mechanisms of Ginsenoside Compound K: A Review
Anticancer Mechanisms of Ginsenoside Compound K: A Review. Yu-Po Lee, et al. Diseases. 2025 May;13(5). PMC12110123, F6

Ginsenoside CK can inhibit the p38 and AKT signaling pathways downstream of PI3K in endothelial cells, blocking angiogenesis near cancer tissues

Automatic matches of the figure's words to Homo sapiens gene names (unchecked): FGF2, FGFR1, CRK, MAPK14, MAPK1, AIMP2, GRAP2, AHSA1, POLDIP2, MAPK11, MAPK12, MAPK13, AKT1, AKT2, AKT3
